dihomo gamma-linolenoyl-2-enoyl-CoA (cpd28751) in ModelSEED biochemistry

formula C41H62N7O17P3S, charge -4, mass 1049.959; SMILES CCCCC/C=C\C/C=C\C/C=C\CCCC/C=C/C(=O)SCCNC(=O)CCNC(=O)[C@H](O)C(C)(C)COP(=O)([O-])OP(=O)([O-])OC[C@H]1O[C@@H](n2cnc3c(N)ncnc32)[C@H](O)[C@@H]1OP(=O)([O-])[O-]; InChIKey WQDZFNIBNFNRLF-XBLGNFGOSA-J

Synonyms: (2E,8Z,11Z,14Z)-eicosatetraenoyl-CoA; (2E,8Z,11Z,14Z)-eicosatetraenoyl-CoA(4-); (2E,8Z,11Z,14Z)-eicosatetraenoyl-coenzyme A(4-); (2E,8Z,11Z,14Z)-icosa-2,8,11,14-tetraenoyl-CoA; (2E,8Z,11Z,14Z)-icosatetraenoyl-CoA; (2E,8Z,11Z,14Z)-icosatetraenoyl-coenzyme A(4-); 2trans,8cis,11cis,14cis-icosatetraenoyl-CoA(4-); 3'-phosphonatoadenosine 5'-{3-[(3R)-3-hydroxy-4-({3-[(2-{[(2E,8Z,11Z,14Z)-icosa-2,8,11,14-tetraenoyl]sulfanyl}ethyl)amino]-3-oxopropyl}amino)-2,2-dimethyl-4-oxobutyl] diphosphate}

MetaCyc CPD-14406; ChEBI 76412

Formed in:
- 3-hydroxy-dihomo gamma-linolenoyl-CoA <=> H2O + dihomo gamma-linolenoyl-2-enoyl-CoA (rxn44384)
Consumed in:
- NADH + H+ + dihomo gamma-linolenoyl-2-enoyl-CoA => NAD + 8,11,14-Icosatrienoyl-CoA (rxn46632)
- NADPH + H+ + dihomo gamma-linolenoyl-2-enoyl-CoA => NADP + 8,11,14-Icosatrienoyl-CoA (rxn50964)